Text mining of the figure suggests these Homo sapiens genes: NLRP3, CD36, MICE, LDLR, HIF1A, MTOR, IGF1R, TLR4, HK2, PFKFB3, CIC, NOD2
Text mining of the figure suggests these Mus musculus genes: Nlrp3, Cd36, Ldlr, fa, Hif1a, Mtor, Igf1r, 106821731, Hk2, Pfkfb3, Cic, ac, Il1b, Nod2

Caption: Schematic overview of trained immunity experimental design in vitro, in vivo, and the complex metabolic pathways involved in trained immunity. A. In vitro induction of trained immunity: Traditional and novel immune cells are trained by β-glucan, oxLDL, LPS, and BCG for 24 hours. Cells are washed twice with PBS and rested in culture media for 24 hours, 3 days, or 6 days, after which the cells are restimulated with LPS or Pam3Cys for 24 hours. Then cytokine productions are measured. B. In vivo induction of trained immunity by a Western diet priming and LPS restimulation. Low-density lipoprotein receptor deficient (LDLR−/−) mice are fed with Western diet for 4 weeks, then, normal chow diet for another 4 weeks. Six hours before sacrifice, mice are injected intravenously with LPS or PBS. C. Overview Figure Showing the Metabolic and epigenetic reprogramming in trained immunity. Trained immunity inducers bind to their receptors in the cell membrane or intracellular receptors, leading to enhanced signaling of the Akt–mTOR–HIF-1α pathway, modifications in metabolic pathways (increased glycolysis, increased acetyl-CoA generation, increased mevalonate synthesis), and epigenetic reprogramming. This results in increased pro-inflammatory cytokine production and enhanced innate immune response (trained immunity). Abbreviation: oxLDL: oxidized low-density lipoprotein, BCG: Bacillus Calmette–Guérin, LPS: Lipopolysaccharide, cROS: Cytosolic reactive oxygen species, LDLR−/− mice: Low-density lipoprotein receptor knockout mice, Akt: Serine/threonine protein kinase, mTOR: Mammalian target of rapamycin, HIF1: Hypoxia-inducible factor 1α, 2-DG: 2-deoxyglucose, GLUT1: Glucose transporter 1, HK2: Hexokinase 2, PFKFB3: Phosphofractokinase-2/FBPase isozyme 6-phosphofructo-2-kinase/fructose-2,6-biphosphatase 3, Acetyl CoA: Acetyl Coenzyme A, α-KG: α-ketoglutarate, OXPHOS: Oxidative phosphorylation, CIC: Citrate carrier, ACLY: Adenosine triphosphate (ATP)-citrate lyase, HMGCAR: 3-hydroxy-3-methylglutaryl CoA reductase, H3K27ac: Histone 3 lysine 27 acetylation, H3K4m3: Histone 3 lysine 4 tri-methylation, H3K14ac: Histone 3 lysine 14 acetylation, TNFα: Tumor necrosis factor α, IL-6: Interleukin-6, IL1-β: Interleukin 1-β, NOD2: Nucleotide-binding oligomerization domain-containing protein 2, MDP: Muramyl dipeptide, NF-kB: nuclear factor (NF)-κB, FA: Fatty acid, MR: Mineralocorticoid receptor, HDACs: Histone deacetylase, HATs: histone acetyl transferases, KDM: Histone lysine demethylase. Figure created with BioRender (https://app.biorender.com/user/signin).
Paper: Trained Immunity and Reactivity of Macrophages and Endothelial Cells. Charles Drummer, et al. Arterioscler Thromb Vasc Biol. ;41(3):1032-1046. PMC7904591, F1
Pathway figure: Trained Immunity and Reactivity of Macrophages and Endothelial Cells
